# Young-Simpson syndrome
KEGG disease H01793
Also called: Say-Barber-Biesecker-Young-Simpson syndrome; Say-Barber-Biesecker variant of Ohdo syndrome
Category: Congenital malformation

Say-Barber-Biesecker-Young-Simpson syndrome (SBBYSS), also referred to as the Say-Barber-Biesecker variant of Ohdo syndrome, is a rare multiple anomaly syndrome characterized by severe intellectual disability, blepharophimosis, and a mask-like facial appearance. A number of individuals with SBBYSS also have thyroid abnormalities and cleft palate. In 1986, Ohdo described two siblings and their cousin with blepharophimosis, ptosis, congenital heart defects, intellectual disability, and hypoplastic teeth. Subsequently, the Young-Simpson syndrome was described. Later the Young-Simpson syndrome was renamed the Say-Barber-Biesecker-Young-Simpson (SBBYS) variant of Ohdo syndrome. SBBYSS and genitopatellar syndrome (GPS) are clinically similar disorders with some overlapping features. They were found to be caused by de novo truncating sequence variants in the KAT6B (histone acetyltransferase) gene, strongly suggesting that they are allelic disorders.

[Genes]
KAT6B (lysine acetyltransferase 6B)

[Parent group]
Blepharophimosis-mental retardation syndrome

[Classification]
Human diseases in ICD-11 classification > 20 Developmental anomalies > Multiple developmental anomalies or syndromes > LD2F  Syndromes with multiple structural anomalies, without predominant body system involvement

[Cross-references]
ICD-11: LD2F.1Y
MeSH: C536717
OMIM: 603736

[References]
Campeau PM and Lee BH. KAT6B-Related Disorders GeneReviews (1993)
Campeau PM et al. The KAT6B-related disorders genitopatellar syndrome and Ohdo/SBBYS syndrome have distinct clinical features reflecting distinct molecular mechanisms. Hum Mutat 33:1520-5 (2012) doi:10.1002/humu.22141
Radvanszky J et al. Complex phenotypes blur conventional borders between Say-Barber-Biesecker-Young-Simpson syndrome and genitopatellar syndrome. Clin Genet 91:339-343 (2017) doi:10.1111/cge.12840
Gannon T et al. Further delineation of the KAT6B molecular and phenotypic spectrum. Eur J Hum Genet 23:1165-70 (2015) doi:10.1038/ejhg.2014.248
